Candidate Caenorhabditis elegans genes, from OCR of the figure and alias matching: ubl-5, dve-1, clpp-1, hsp-60, hsp-6

Caption: Hypothetical model of the C. elegans UPRmtpathway. Protein conformational stress in the mitochondrial matrix triggers CLPP-1 proteolysis of an unknown substrate, producing a stress signal (blue line). The stress signal is conveyed to the cytoplasm and induces nuclear translocation and complex formation of UBL-5 and DVE-1, as well as binding of DVE-1 to the promoter of the chaperone target gene, HSP-60. This stress-signaling pathway results in the induction of mitochondrial chaperone genes, HSP-60 and HSP-6. ubl-5 expression is also upregulated, which in turn amplifies the UPRmt signal (green-dotted line). HSP-60 and HSP-6 are imported into the mitochondria, where they help to restore protein homeostasis by refolding rogue proteins. Adapted with permission from [].
Paper: Mitochondrial Signaling: Forwards, Backwards, and In Between. Sean P. Whelan, et al. Oxid Med Cell Longev. 2013;2013:351613. PMC3681274, F3
Pathway figure: Hypothetical model of the C
